AZD1332
Type: synthetic organic

Targets:
- neurotrophic receptor tyrosine kinase 1 [NTRK1] (inhibitor, inhibition, family selective; pIC50 8.3; human)
- neurotrophic receptor tyrosine kinase 2 [NTRK2] (inhibitor, inhibition, family selective; pIC50 8.3; human)
- neurotrophic receptor tyrosine kinase 3 [NTRK3] (inhibitor, inhibition, family selective; pIC50 8.3; human)